Elloramycin A
KEGG compound C12381

[Properties]
* Formula: C32H36O15
* Exact mass: 660.2054
* Mol weight: 660.62

[Reactions]
* S-Adenosyl-L-methionine + 8-Demethyl-8-(2,3,4-tri-O-methyl-alpha-L-rhamnosyl)tetracenomycin C <=> S-Adenosyl-L-homocysteine + Elloramycin A (R10959, EC 2.1.1.-)

[Pathways]
* Biosynthesis of type II polyketide products (map01057)
* Metabolic pathways (map01100)
* Biosynthesis of secondary metabolites (map01110)

[Modules]
* Elloramycin biosynthesis, 8-demethyltetracenomycin C => elloramycin A (M00784)

[Classification]
* Lipids > PK  Polyketides > PK13 Aromatic polyketides > PK1312 Other aromatic polyketides
* Secondary metabolites in pathway maps [br08011.html] > Biosynthetic pathways and modules of secondary metabolites

[Cross-references]
* CAS: 97218-42-3
* PubChem: 582771
* ChEBI: 78288
* KNApSAcK: C00017718
* J-GLOBAL: J33.912A
